MNXR176444: RXN-12546.c

Reaction: an interphotoreceptor retinoid-binding protein (MNXM11901) + a rhodopsin (MNXM734353) + H2O (WATER) = an 11-cis-retinal-[interphotoreceptor retinoid-binding protein] (MNXM12880) + Aporhodopsins (MNXM726499)
Not balanced or not checked.

The same reaction in each source database:
- ModelSEED rxn22989 (RXN-12546.c): Aporhodopsins + Retinal-IRBPs = H2O + IRBPs + Rhodopsins
